Organism: Homo sapiens
Source: CORUM
Cell line: 293T cells
Purification: coimmunoprecipitation
Reference: PMID 25367221

Subunits (2):
- AURKA (aurora kinase A): Aurora kinase A
- HDAC6 (histone deacetylase 6): Histone deacetylase 6

Complex: AURKA-HDAC6 cilia-disassembly complex
Upon receiving a cell-cycle re-entry cue, Aurora kinase A (AURKA) is activated and in turn enhances the activity of HDAC6, an enzyme that deacetylates ciliary tubulin, promoting cilia disassembly.
Functions: cilium disassembly
